SLC25A15 (solute carrier family 25 (mitochondrial carrier; ornithine transporter) member 15)
Signalling relations curated in SPIKE. Organism: Homo sapiens.

Interacts with: ORC5 [PMID 15232106]; MCM5 [PMID 15232106]; SKP2 [PMID 11931757]; ORC3 [PMID 15232106]; SLK [PMID 17474147]; RPS27A [PMID 11931757]; CDC5L [PMID 15232106]; CDC6 [PMID 15232106]; MTTP [PMID 17474147]; SLC25A2 [PMID 15232106]